Pathway figure: Hepatic metabolism and excretion of tamoxifen
Paper: Impact of Complex Genetic and Drug–Drug Interactions on Tamoxifen Metabolism and Efficacy. Ibtissam Saad, et al. J Pers Med. 2025 Nov;15(11). PMC12653777, F2
Text mining of the figure suggests these Homo sapiens genes: CYP2D6, TAM, CYP2B6

Caption: Hepatic metabolism and excretion of tamoxifen. Tamoxifen undergoes N-demethylation by CYP3A4/5 to form the major metabolite N-desmethyltamoxifen (NDM-TAM) and 4-hydroxylation by CYP2D6, CYP2C9, and CYP2C19 to produce the minor but highly active metabolite 4-hydroxytamoxifen (4-OH-TAM). Further metabolism of these intermediates, particularly by CYP2D6, generates endoxifen, the most potent metabolite. Phase II metabolism, mediated by UDP-glucuronosyltransferases (UGTs) and sulfotransferases (SULTs, especially SULT1A1), converts these metabolites into soluble conjugates excreted via bile and urine. Single or multiple genetic variations, together with drug interactions in one or more pathways, may influence metabolite levels and potentially affect therapeutic response. Created in BioRender (https://BioRender.com/p64b205, accessed on 28 February 2025)
